SOSTDC1: pathway-derived functional interactions
Reactome functional interaction network. Organism: Homo sapiens.

- SOSTDC1 is functionally linked, without direction, to [same complex, shared input] BMP2, BMP4, BMP7.
- SOSTDC1 is functionally linked, without direction, to [shared input] BAMBI, BMPR1A, BMPR1B, BMPR2, HJV, RGMA, RGMB.